Curated chemical-gene interactions, Comparative Toxicogenomics Database
Organism: Homo sapiens

Effects on cell and tissue processes:
- [aristolochic acid I affects cellular metabolic process] which results in increased abundance of the compound, in Kidney, Cell Line (PMID 33212167)

Compound: fengabine (MeSH C052028)
